RHEA:69164: N-(4-aminobutyl)-3-aminopropanal + NAD(+) + H2O = N-(2-carboxyethyl)putrescine + NADH + 2 H(+)

Left side:
- N-(4-aminobutyl)-3-aminopropanal [(4-ammoniobutyl)(3-oxopropyl)azanium]: CHEBI:183796; formula C7H18N2O, charge 2; SMILES [NH3+]CCCC[NH2+]CCC=O
- NAD(+) [NAD(1−)]: CHEBI:57540; formula C21H26N7O14P2, charge -1; SMILES NC(=O)c1ccc[n+]([C@@H]2O[C@H](COP(=O)([O-])OP(=O)([O-])OC[C@H]3O[C@@H](n4cnc5c(N)ncnc54)[C@H](O)[C@@H]3O)[C@@H](O)[C@H]2O)c1
- H2O [water]: CHEBI:15377; formula H2O, charge 0; SMILES O
Right side:
- N-(2-carboxyethyl)putrescine [putreanine(1+)]: CHEBI:180912; formula C7H17N2O2, charge 1; SMILES [NH3+]CCCC[NH2+]CCC(=O)[O-]
- NADH [NADH(2−)]: CHEBI:57945; formula C21H27N7O14P2, charge -2; SMILES NC(=O)C1=CN([C@@H]2O[C@H](COP(=O)([O-])OP(=O)([O-])OC[C@H]3O[C@@H](n4cnc5c(N)ncnc54)[C@H](O)[C@@H]3O)[C@@H](O)[C@H]2O)C=CC1
- 2 x H(+) [hydron]: CHEBI:15378; formula H, charge 1; SMILES [H+]
Reaction SMILES (left to right): [NH3+]CCCC[NH2+]CCC=O.NC(=O)C1=CC=C[N+]([C@@H]2O[C@H](COP(=O)([O-])OP(=O)([O-])OC[C@H]3O[C@@H](N4C=NC5=C4N=CN=C5N)[C@H](O)[C@@H]3O)[C@@H](O)[C@H]2O)=C1.[H]O[H]>>[NH3+]CCCC[NH2+]CCC(=O)[O-].NC(=O)C1=CN([C@@H]2O[C@H](COP(=O)([O-])OP(=O)([O-])OC[C@H]3O[C@@H](N4C=NC5=C4N=CN=C5N)[C@H](O)[C@@H]3O)[C@@H](O)[C@H]2O)C=CC1.[H+].[H+]
Status: approved, chemically balanced.
Gene Ontology function: GO:0004029 aldehyde dehydrogenase (NAD+) activity
Specific form of: an aldehyde + NAD(+) + H2O = a carboxylate + NADH + 2 H(+) (RHEA:16185)

Literature: PMID:2071588
